A compound

[Properties]
- Formula: C17H18FN3O3. HCl. H2O
- Exact mass: 385.1205
- Mol weight: 385.82

This compound is Ciprofloxacin hydrochloride.
KEGG compound C13993
Also called: Ciprofloxacin hydrochloride monohydrate

[Comment]
- Same as: D02216

[Cross-references]
- CAS: 86393-32-0
- PubChem: 854234
- ChEBI: 59936
- NIKKAJI: J245.528E
